RHEA:89251: (25S)-3alpha,7alpha-dihydroxy-5beta-cholestan-26-oate + reduced [NADPH--hemoprotein reductase] + O2 = (25S)-3alpha,7alpha,12alpha-trihydroxy-5beta-cholestan-26-oate + oxidized [NADPH--hemoprotein reductase] + H2O + H(+)

Left side:
- (25S)-3alpha,7alpha-dihydroxy-5beta-cholestan-26-oate: CHEBI:746936; formula C27H45O4, charge -1
- reduced [NADPH--hemoprotein reductase]: GENERIC:11964; reactive part FMNH2 (CHEBI:57618)
- O2 [dioxygen]: CHEBI:15379; formula O2, charge 0; SMILES O=O
Right side:
- (25S)-3alpha,7alpha,12alpha-trihydroxy-5beta-cholestan-26-oate: CHEBI:746937; formula C27H45O5, charge -1
- oxidized [NADPH--hemoprotein reductase]: GENERIC:11965; reactive part FMN (CHEBI:58210)
- H2O [water]: CHEBI:15377; formula H2O, charge 0; SMILES O
- H(+) [hydron]: CHEBI:15378; formula H, charge 1; SMILES [H+]
Status: approved, chemically balanced.

Literature: PMID:39214664
